MNXR155360: Chromate reductase

Reaction: Chromite + superoxide + 2 NADP(+) + 2 H2O2 = 2 O2 + chromate + 2 NADPH
Not balanced or not checked.

The same reaction in each source database:
- BiGG CRO4Ry (Chromate reductase): 2 Hydrogen peroxide + 2 Nicotinamide adenine dinucleotide phosphate + Superoxide anion + Chromite = 2 H+ + 2 Nicotinamide adenine dinucleotide phosphate - reduced + 2 O2 O2 + Chromate
